Organism: Staphylococcus aureus (strain MW2)

Sub-pathway: L-cysteine from L-serine
Step 1 of 2: Serine acetyltransferase, gene cysE (MW0484), UniProt P67766, EC 2.3.1.30
  L-serine + acetyl-CoA = O-acetyl-L-serine + CoA [RHEA:24560]
  Location: Cytoplasm
Step 2 of 2: Cysteine synthase, gene cysK (MW0468), UniProt P63872, EC 2.5.1.47
  O-acetyl-L-serine + hydrogen sulfide = L-cysteine + acetate [RHEA:14829]
  Cofactors: pyridoxal 5'-phosphate

Pathway: L-cysteine biosynthesis (amino-acid biosynthesis) in Staphylococcus aureus (strain MW2).
